MNXR197563: 3,3'-bipyridine-2,2',5,5',6,6'-hexol:NAD+ 11-oxidoreductase

Reaction: NADH (MNXM10) + Blue pigment (MNXM1372590) + H(+) (MNXM1) = NAD(+) (MNXM8) + 3,3'-bipyridine-2,2',5,5',6,6'-hexol (MNXM97073)
Mass and charge balanced.
EC numbers: 1.1.1.328 (nicotine blue oxidoreductase)

The same reaction in each source database:
- ModelSEED rxn40025 (3,3'-bipyridine-2,2',5,5',6,6'-hexol:NAD+ 11-oxidoreductase): NAD + 3,3'-bipyridine-2,2',5,5',6,6'-hexol = NADH + 3 H+ + Blue pigment
